Network: Telomere elongation
KEGG network element N01477, Homo sapiens
Type: Reference

Definition
RTEL1+RAP1+TRF2+TIN2+TRF1+POT1+ACD == telomerase -> Shelterin == CTC1+STN1+TEN1

Steps
(1) RTEL1+RAP1+TRF2+TIN2+TRF1+POT1+ACD (RTEL1+TERF2IP+TERF2+TINF2+TERF1+POT1+ACD) forms a complex with telomerase (TERT+TERC+RUVBL1+RUVBL2+DKC1+NOP10+NHP2+GAR1+WRAP53).
(2) telomerase activates Shelterin (TERF2IP+TERF2+TINF2+TERF1+POT1+ACD).
(3) Shelterin forms a complex with CTC1+STN1+TEN1.

Genes
RTEL1; regulator of telomere elongation helicase 1 (GeneID 51750)
TERF2IP; TERF2 interacting protein (GeneID 54386)
TERF2; telomeric repeat binding factor 2 (GeneID 7014)
TINF2; TERF1 interacting nuclear factor 2 (GeneID 26277)
TERF1; telomeric repeat binding factor 1 (GeneID 7013)
POT1; protection of telomeres 1 (GeneID 25913)
ACD; ACD shelterin complex subunit and telomerase recruitment factor (GeneID 65057)
TERT; telomerase reverse transcriptase (GeneID 7015)
TERC; telomerase RNA component (GeneID 7012)
RUVBL1; RuvB like AAA ATPase 1 (GeneID 8607)
RUVBL2; RuvB like AAA ATPase 2 (GeneID 10856)
DKC1; dyskerin pseudouridine synthase 1 (GeneID 1736)
NOP10; NOP10 ribonucleoprotein (GeneID 55505)
NHP2; NHP2 ribonucleoprotein (GeneID 55651)
GAR1; GAR1 ribonucleoprotein (GeneID 54433)
WRAP53; WD repeat containing antisense to TP53 (GeneID 55135)
CTC1; CST telomere replication complex component 1 (GeneID 80169)
STN1; STN1 subunit of CST complex (GeneID 79991)
TEN1; TEN1 subunit of CST complex (GeneID 100134934)

Network maps
Telomere length regulation (nt06510)

References
Grill S and Nandakumar J. Molecular mechanisms of telomere biology disorders. J Biol Chem 296:100064 (2021) doi:10.1074/jbc.REV120.014017
Roake CM and Artandi SE. Regulation of human telomerase in homeostasis and disease. Nat Rev Mol Cell Biol 21:384-397 (2020) doi:10.1038/s41580-020-0234-z
